A biochemical reaction

## Equation
Coniferyl alcohol <=> Guaiacyl lignin

## Compounds
- Coniferyl alcohol (C00590, C10H12O3)
- Guaiacyl lignin (C15805)

## Pathways
- Phenylpropanoid biosynthesis (map00940)
- Metabolic pathways (map01100)
- Biosynthesis of secondary metabolites (map01110)

The reaction described above: donor:hydrogen-peroxide oxidoreductase
KEGG reaction R02596

## Enzymes
- catalase-peroxidase (EC 1.11.1.21)
- peroxidase (EC 1.11.1.7)

## Orthologs
- peroxidase (K00430): Arabidopsis AT1G05240, AT1G05250, RCI3, PER4, AT1G14550, AT1G24110, AT1G30870, AT1G34510, AT1G44970, AT1G49570, AT1G68850, AT1G71695, AT1G77100, AT2G18140, AT2G18150, AT2G18980, AT2G22420, AT2G24800, AT2G34060, AT2G35380, AT2G37130, AT2G38380, AT2G38390, AT2G39040, AT2G41480, AT2G43480, AT3G01190, AT3G03670, AT3G17070, AT3G21770, AT3G28200, AT3G32980, PRXCA, PRXCB, AT3G49960, AT3G50990, Prx37, AT4G08780, AT4G11290, AT4G16270, AT4G17690, PRXR1, AT4G25980, AT4G26010, AT4G30170, AT4G31760, AT4G33420, AT4G33870, AT4G36430, AT4G37520, AT4G37530, PRX52, PA2, AT5G06730, AT5G14130, AT5G15180, AT5G17820, AT5G19880, AT5G19890, RHS18, AT5G24070, AT5G39580, AT5G40150, PER64, AT5G47000, AT5G51890, AT5G58390, AT5G58400, AT5G64100, AT5G64110, AT5G64120, AT5G66390, RHS19
- catalase-peroxidase (katG, K03782): E. coli katG
- peroxiredoxin 6 (PRDX6, K11188): human PRDX6; Arabidopsis PER1

## Comment
- oxidative polymerization (see R03919 R04007 R07443)
